FOXD4L5 (Homo sapiens): relations recorded in Comparative Toxicogenomics Database

FOXD4L5 is affected by aristolochic acid A [PMID 33212167]; urethane [PMID 28818685].